Pck2: innate immunity interactions
Curated in InnateDB. Organism: Mus musculus.

Foxa1 physically associates with Pck2 promoter (physical association; Pck2 DNA). chromatin immunoprecipitation assay, hepatoma cell line, PMID 14521963